# N,N'-diacetylchitobiose acetylhydrolase
KEGG reaction R11889

Equation
Chitobiose + H2O <=> N-Acetyl-beta-D-glucosaminyl-(1->4)-D-glucosamine + Acetate

Compounds
  H2O (C00001, H2O)
  Acetate (C00033, C2H4O2)
  Chitobiose (C01674, C16H28N2O11)
  N-Acetyl-beta-D-glucosaminyl-(1->4)-D-glucosamine (C21747, C14H26N2O10)

Substrate-product pairs
  Chitobiose / N-Acetyl-beta-D-glucosaminyl-(1->4)-D-glucosamine (RC00166)

Enzymes
  chitin disaccharide deacetylase (EC 3.5.1.105)

Cross-references
  RHEA: 27472
